Caption: Proposal model underlying PTBP1 interacts with ZIKV NS1 to inhibit viral replication. Upon ZIKV infection, ROS is initiated, and the HIF-1α signal is activated to promote PTBP1 expression. Meanwhile, ZIKV viral RNA is translated into structural and nonstructural proteins, which participate in viral replication. The HIF-1α-induced PTBP1 interacts with ZIKV NS1 and then promotes the degradation of the NS1 protein in a lysosomal pathway and finally disrupts ZIKV replication
Paper: PTBP1 is upregulated in response to Zika virus infection and restrains viral replication by hijacking viral NS1 protein to induce NS1 degradation. Menglan Rao, et al. J Virol. 2026 May;100(5). PMC13185633, F8
Pathway figure: Proposal model underlying PTBP1 interacts with ZIKV NS1 to inhibit viral replication
